Nimodipine
Mus musculus, Comparative Toxicogenomics Database, MeSH D009553

Interactions in context:
- [alpha-Tocopherol co-treated with Nimodipine] inhibits the reaction [Dibutyl Phthalate results in decreased expression of BDNF protein] (PMID 30776390)
- Nimodipine inhibits the reaction [Dibutyl Phthalate results in decreased expression of BIRC5 protein] (PMID 33336902)
- Nimodipine inhibits the reaction [Iron-Dextran Complex affects the expression of CACNA1C protein] (PMID 27095094)
- [alpha-Tocopherol co-treated with Nimodipine] inhibits the reaction [Dibutyl Phthalate results in increased expression of CASP3 protein] (PMID 30776390)
- Nimodipine inhibits the reaction [Dibutyl Phthalate results in increased expression of CASP3 protein] (PMID 30776390, 33336902)
- 3-((3-trifluoromethyl)phenyl)-5-((3-carboxyphenyl)methylene)-2-thioxo-4-thiazolidinone inhibits the reaction [Nimodipine results in increased activity of CFTR protein] (PMID 33872679)
- Colforsin promotes the reaction [Nimodipine results in increased activity of CFTR protein] (PMID 33872679)
- Nimodipine inhibits the reaction [cypermethrin results in increased expression of CGA mRNA] (PMID 28731686)
- Nimodipine inhibits the reaction [Cadmium results in increased expression of CLU protein] (PMID 19288494)
- Nimodipine inhibits the reaction [Zinc results in increased expression of CLU protein] (PMID 19288494)
- Nimodipine inhibits the reaction [Iron-Dextran Complex results in increased expression of COL1A1 protein] (PMID 27095094)
- [alpha-Tocopherol co-treated with Nimodipine] inhibits the reaction [Dibutyl Phthalate results in decreased phosphorylation of CREB1 protein] (PMID 30776390)
- Nimodipine inhibits the reaction [Dibutyl Phthalate results in decreased phosphorylation of CREB1 protein] (PMID 30776390)
- Nimodipine inhibits the reaction [cypermethrin results in increased expression of CYP11A1 mRNA] (PMID 28731686, 35931855)
- Nimodipine inhibits the reaction [Zinc results in increased expression of EGR1 protein] (PMID 10428039)
- Nimodipine inhibits the reaction [cypermethrin results in increased expression of FSHB mRNA] (PMID 28731686)
- Nimodipine inhibits the reaction [cypermethrin results in increased secretion of FSHB protein] (PMID 28731686)
- Nimodipine inhibits the reaction [Iron-Dextran Complex results in increased expression of FTH1 protein] (PMID 27095094)
- Nimodipine promotes the reaction [Iron-Dextran Complex results in increased expression of HAMP mRNA] (PMID 27095094)
- Nimodipine inhibits the reaction [cypermethrin results in increased expression of LHB mRNA] (PMID 28731686)
- Nimodipine inhibits the reaction [cypermethrin results in increased secretion of LHB protein] (PMID 28731686)
- [Nimodipine co-treated with alpha-Tocopherol] inhibits the reaction [Dibutyl Phthalate results in increased expression of and results in increased phosphorylation of MAPK1 protein] (PMID 30776390)
- Nimodipine inhibits the reaction [cypermethrin results in increased phosphorylation of and results in increased activity of MAPK1 protein] (PMID 29149324)
- Nimodipine inhibits the reaction [Dibutyl Phthalate results in increased expression of and results in increased phosphorylation of MAPK1 protein] (PMID 33336902)
- [Nimodipine co-treated with alpha-Tocopherol] inhibits the reaction [Dibutyl Phthalate results in increased expression of and results in increased phosphorylation of MAPK3 protein] (PMID 30776390)
- Nimodipine inhibits the reaction [cypermethrin results in increased phosphorylation of and results in increased activity of MAPK3 protein] (PMID 29149324)
- Nimodipine inhibits the reaction [Dibutyl Phthalate results in increased expression of and results in increased phosphorylation of MAPK3 protein] (PMID 33336902)
- Nimodipine inhibits the reaction [cypermethrin results in increased phosphorylation of and results in increased activity of RAF1 protein] (PMID 29149324)
- Nimodipine inhibits the reaction [Iron-Dextran Complex results in increased expression of SLC11A2 protein] (PMID 27095094)
- Nimodipine inhibits the reaction [cypermethrin results in increased expression of STAR mRNA] (PMID 28731686, 35931855)
- [alpha-Tocopherol co-treated with Nimodipine] inhibits the reaction [Dibutyl Phthalate results in increased expression of TNF protein] (PMID 30776390)

Effects on cell and tissue processes:
- Nimodipine inhibits the reaction [Dibutyl Phthalate results in increased activation of cysteine-type endopeptidase activity involved in apoptotic process], in CA1 Region, Hippocampal, Neurons (PMID 33336902)
- [alpha-Tocopherol co-treated with Nimodipine] inhibits the reaction [Dibutyl Phthalate results in increased apoptotic process], in CA1 Region, Hippocampal, Neurons (PMID 30776390)
- Nimodipine inhibits the reaction [Dibutyl Phthalate results in increased apoptotic process], in CA1 Region, Hippocampal, Neurons (PMID 30776390)
- Nimodipine inhibits the reaction [Carbachol results in increased calcium activated cation channel activity], in Colon, Intestinal Mucosa (PMID 33872679)
- [Nimodipine inhibits the reaction [Carbachol results in increased calcium activated cation channel activity]] which results in increased positive regulation of potassium ion transmembrane transport, in Colon, Intestinal Mucosa (PMID 33872679)
- Nimodipine inhibits the reaction [[cypermethrin affects calcium ion homeostasis] which results in increased abundance of Calcium], in Ovary (PMID 35931855)
- Nimodipine affects cellular response to lead ion, in Kidney (PMID 23428833)
- 3-((3-trifluoromethyl)phenyl)-5-((3-carboxyphenyl)methylene)-2-thioxo-4-thiazolidinone inhibits the reaction [[Nimodipine results in increased activity of CFTR protein] which results in increased chloride transmembrane transport], in Colon, Intestinal Mucosa (PMID 33872679)
- Colforsin promotes the reaction [[Nimodipine results in increased activity of CFTR protein] which results in increased chloride transmembrane transport], in Colon, Intestinal Mucosa (PMID 33872679)
- Nimodipine inhibits the reaction [Carbachol results in increased chloride transmembrane transport], in Colon, Intestinal Mucosa (PMID 33872679)
- [Nimodipine results in increased activity of CFTR protein] which results in increased chloride transmembrane transport, in Colon, Intestinal Mucosa (PMID 33872679)
- Nimodipine inhibits the reaction [lead acetate affects creatinine metabolic process], in Serum (PMID 23428833)
- Nimodipine inhibits the reaction [[cypermethrin results in increased estrogen secretion] which results in increased secretion of Estradiol], in Ovary (PMID 35931855)
- [alpha-Tocopherol co-treated with Nimodipine] inhibits the reaction [Dibutyl Phthalate results in decreased glutathione biosynthetic process], in Hippocampus (PMID 30776390)
- Nimodipine inhibits the reaction [Dibutyl Phthalate results in decreased glutathione biosynthetic process], in Hippocampus (PMID 30776390)
- Nimodipine inhibits the reaction [lead acetate affects glutathione metabolic process], in Kidney (PMID 23428833)
- Nimodipine inhibits the reaction [Iron-Dextran Complex results in increased iron ion transport], in Liver (PMID 27095094)
- Nimodipine inhibits the reaction [Dibutyl Phthalate results in decreased learning or memory], in Brain (PMID 33336902)
- [alpha-Tocopherol co-treated with Nimodipine] inhibits the reaction [[Dibutyl Phthalate results in increased lipid catabolic process] which results in increased abundance of Malondialdehyde], in Hippocampus (PMID 30776390)
- Nimodipine inhibits the reaction [[Dibutyl Phthalate results in increased lipid catabolic process] which results in increased abundance of Malondialdehyde], in Hippocampus (PMID 30776390)
- [alpha-Tocopherol co-treated with Nimodipine] inhibits the reaction [Dibutyl Phthalate affects memory] (PMID 30776390)
- Nimodipine results in increased negative regulation of gastro-intestinal system smooth muscle contraction, in Ileum (PMID 33872679)
- Nimodipine inhibits the reaction [lead acetate affects negative regulation of superoxide dismutase activity], in Kidney (PMID 23428833)
- Nimodipine inhibits the reaction [lead acetate affects positive regulation of apoptotic process], in Kidney (PMID 23428833)
- Nimodipine inhibits the reaction [cypermethrin results in increased positive regulation of calcium ion transmembrane transport via high voltage-gated calcium channel], in Gonadotrophs, Cell Line (PMID 29149324)
- Nimodipine inhibits the reaction [cypermethrin results in increased positive regulation of cytosolic calcium ion concentration], in Leydig Cells, Cells, Cultured (PMID 28731686)
- Nimodipine inhibits the reaction [cypermethrin results in increased positive regulation of cytosolic calcium ion concentration], in Pituitary Gland, Cells, Cultured (PMID 28731686)
- Nimodipine inhibits the reaction [cypermethrin results in increased positive regulation of ERK1 and ERK2 cascade], in Gonadotrophs, Cell Line (PMID 29149324)
- Nimodipine inhibits the reaction [(3,4,5-trimethoxy-N-(2-methoxyethyl)-N-(4-phenyl-2-thiazolyl)benzamide results in increased positive regulation of gastro-intestinal system smooth muscle contraction], in Ileum, Cell Line (PMID 33872679)
- Nimodipine inhibits the reaction [Carbachol results in increased positive regulation of gastro-intestinal system smooth muscle contraction], in Ileum (PMID 33872679)
- Nimodipine inhibits the reaction [Dibutyl Phthalate results in increased positive regulation of neuron apoptotic process], in CA1 Region, Hippocampal, Neurons (PMID 33336902)
- Nimodipine inhibits the reaction [cypermethrin results in increased positive regulation of testosterone secretion], in Leydig Cells, Cells, Cultured (PMID 28731686)
- [alpha-Tocopherol co-treated with Nimodipine] inhibits the reaction [Dibutyl Phthalate results in increased reactive oxygen species biosynthetic process], in Hippocampus, Intracellular Space (PMID 30776390)
- Nimodipine inhibits the reaction [Dibutyl Phthalate results in increased reactive oxygen species biosynthetic process], in Hippocampus, Intracellular Space (PMID 30776390)
- Nimodipine inhibits the reaction [lead acetate results in increased regulation of lipoprotein lipid oxidation], in Kidney (PMID 23428833)
- Nimodipine inhibits the reaction [Dibutyl Phthalate results in decreased swimming behavior], in Brain (PMID 33336902)
- Nimodipine inhibits the reaction [lead acetate affects urate metabolic process], in Serum (PMID 23428833)
